MNXR185658: reaction in the MetaNetX namespace

Reaction: UDP + H(+) + GlcNAc-b2-GlcNAc-b6-O-D-mannosyl-Protein = UDP-N-acetyl-alpha-D-glucosamine + GlcNAc-b2-O-D-mannosyl-Protein
Mass and charge balanced.
Compounds:
- UDP (MNXM1102128; chebi:58223), C9H11N2O12P2, charge -3, SMILES O=C1C=CN([C@@H]2O[C@H](COP(=O)([O-])OP(=O)([O-])[O-])[C@@H](O)[C@H]2O)C(=O)N1
- H(+) (MNXM1; mnx:PROTON), H, charge 1, SMILES [H+]
- GlcNAc-b2-GlcNAc-b6-O-D-mannosyl-Protein (MNXM744230; seedM:cpd36421), C25H41N3O17*3, charge 1, SMILES [*][NH2+][C@H](C([*])=O)C([*])O[C@H]1O[C@H](CO[C@@H]2O[C@H](CO)[C@@H](O)[C@H](O)[C@H]2NC(C)=O)[C@@H](O)[C@H](O)[C@@H]1O[C@@H]1O[C@H](CO)[C@@H](O)[C@H](O)[C@H]1NC(C)=O
- UDP-N-acetyl-alpha-D-glucosamine (MNXM1104529; chebi:57705), C17H25N3O17P2, charge -2, SMILES CC(=O)N[C@H]1[C@@H](OP(=O)([O-])OP(=O)([O-])OC[C@H]2O[C@@H](N3C=CC(=O)NC3=O)[C@H](O)[C@@H]2O)O[C@H](CO)[C@@H](O)[C@@H]1O
- GlcNAc-b2-O-D-mannosyl-Protein (MNXM744389; seedM:cpd37235), C17H28N2O12*3, charge 1, SMILES [*][NH2+][C@H](C([*])=O)C([*])O[C@H]1O[C@H](CO)[C@@H](O)[C@H](O)[C@@H]1O[C@@H]1O[C@H](CO)[C@@H](O)[C@H](O)[C@H]1NC(C)=O

The same reaction in each source database:
- ModelSEED rxn44315: UDP-N-acetylglucosamine + GlcNAc-b2-O-D-mannosyl-Protein = UDP + GlcNAc-b2-GlcNAc-b6-O-D-mannosyl-Protein
